Organism: Lachnospira eligens (strain ATCC 27750 / DSM 3376 / VPI C15-48 / C15-B4) (Eubacterium eligens)

Sub-pathway: CoA from (R)-pantothenate
Step 4 of 5: Phosphopantetheine adenylyltransferase, gene coaD (EUBELI_01035), UniProt C4Z0C3, EC 2.7.7.3
  (R)-4'-phosphopantetheine + ATP + H(+) = 3'-dephospho-CoA + diphosphate [RHEA:19801]
  Cofactors: Mg(2+)
  Location: Cytoplasm
  Function: Reversibly transfers an adenylyl group from ATP to 4'-phosphopantetheine, yielding dephospho-CoA (dPCoA) and pyrophosphate.
  Evidence for the pathway: by sequence model

Pathway: coenzyme A biosynthesis (cofactor biosynthesis) in Lachnospira eligens (strain ATCC 27750 / DSM 3376 / VPI C15-48 / C15-B4) (Eubacterium eligens).
